fructose-1,6-bisphosphatase I
KEGG ortholog K03841
Symbol: FBP, fbp
EC: 3.1.3.11

[Reactions catalysed]
D-Fructose 1,6-bisphosphate + H2O <=> D-Fructose 6-phosphate + Orthophosphate (R00762)
beta-D-Fructose 1,6-bisphosphate + H2O <=> beta-D-Fructose 6-phosphate + Orthophosphate (R04780)

[Pathways]
Glycolysis / Gluconeogenesis (map00010)
Pentose phosphate pathway (map00030)
Fructose and mannose metabolism (map00051)
Methane metabolism (map00680)
Carbon fixation in photosynthetic organisms (map00710)
Metabolic pathways (map01100)
Biosynthesis of secondary metabolites (map01110)
Microbial metabolism in diverse environments (map01120)
Carbon metabolism (map01200)
AMPK signaling pathway (map04152)
Insulin signaling pathway (map04910)
Glucagon signaling pathway (map04922)

[Modules]
Gluconeogenesis, oxaloacetate => fructose-6P (M00003)
Reductive pentose phosphate cycle (Calvin cycle) (M00165)
Formaldehyde assimilation, xylulose monophosphate pathway (M00344)

[Diseases]
Fructose-1,6-bisphosphatase deficiency (H00114)
Childhood-onset remitting leukodystrophy (H02788)

[Functional classification]
KEGG Orthology (KO) > Brite Hierarchies > Protein families: signaling and cellular processes > Exosome
Enzymes > 3. Hydrolases > 3.1  Acting on ester bonds > 3.1.3  Phosphoric-monoester hydrolases > 3.1.3.11  fructose-bisphosphatase
Exosome > Exosomal proteins > Exosomal proteins of other body fluids (saliva and urine)

[Genes in model organisms]
Homo sapiens (human): FBP1, FBP2
Mus musculus (house mouse): Fbp2, Fbp1
Drosophila melanogaster (fruit fly): fbp
Caenorhabditis elegans (nematode): fbp-1
Saccharomyces cerevisiae (budding yeast): FBP1
Arabidopsis thaliana (thale cress): FBP, HCEF1, AT5G64380
Escherichia coli K-12 MG1655: fbp
Rattus norvegicus (rat): Fbp2, Fbp1
Danio rerio (zebrafish): fbp1b, fbp1a, fbp2
Schizosaccharomyces pombe (fission yeast): fbp1
Oryza sativa japonica (Japanese rice): CFBP1, FBPase, 4338912, 4341770
Pseudomonas aeruginosa PAO1: fbp
Synechocystis sp. PCC 6803: fbp

[Cross-references]
COG: COG0158
GO: 0042132

[References]
Bertolotti R et al. Liver fructose-1,6-bisphosphatase cDNA: trans-complementation of fission yeast and characterization of two human transcripts. Differentiation 59:51-60 (1995) PMID:7589895
